# Eip78C, Ecdysone-induced protein 78C (Drosophila melanogaster)

Lipid-related gene in the LIPID MAPS Proteome Database (LMP008900). Gene ID 40345. UniProt P45447.

Synonyms: anon-WO0172774.42; anon-WO0172774.44; CG18023; dE78; Dmel\CG18023; DR-78; E78; E78A; E78B; E78D; Eip 78C; Eip78; EIP78C; Eip78D; NR1E1
Map Location: 78C2-78C3
Similarity: Belongs to the nuclear hormone receptor family.
Similarity: Contains nuclear receptor DNA-binding domain.
GO function: sequence-specific DNA binding (IEA); sequence-specific DNA binding transcription factor activity (IEA); steroid hormone receptor activity (IEA); zinc ion binding (IEA)
GO process: transcription, DNA-templated (IEA)
GO component: nucleus (IEA)
Domains: Nuclear hormone receptor, ligand-binding; Nuclear hormone receptor, ligand-binding, core; Steroid hormone receptor; Zinc finger, NHR/GATA-type; Zinc finger, nuclear hormone receptor-type